Canonical and non-canonical signaling pathways of the AhR
The aryl hydrocarbon receptor (AhR) in the regulation of cell–cell contact and tumor growth. Cornelia Dietrich, et al. Carcinogenesis. 2010 Aug;31(8):1319-1328. PMC6276890, F1

Canonical and non-canonical signaling pathways of the AhR. ( A ) Schematic representation of canonical AhR signaling pathway. The cytosolic AhR is complexed by two molecules of Hsp90, XAP2 and the co-chaperone p23. Binding of a ligand, e.g. TCDD, leads to a conformational change, thereby allowing nuclear translocation of the AhR complex. In the nucleus, the AhR dissociates from the complex and dimerizes with ARNT. The AhR–ARNT heterodimer then binds to xenobiotic-responsive elements (XREs) in the promoters of genes encoding for several phase I and phase II metabolizing enzymes but also several other genes, e.g. CYP2S1, COX2 or Slug ( ). Recruitment of additional co-factors and factors of the basal transcription machinery (not shown) finally allows transcription of these genes. GSTM, glutathione- S -transferase M; NQO1, NAD(P)H:quinone oxidoreductase 1; UGT1A, uridine 5′-diphosphate-glucuronosyltransferase 1A; ALDH, aldehyde dehydrogenase ( B – D ) Schematic representation of examples of non-canonical AhR signaling. (B) In pRB-proficient cell lines, activation of the AhR by exogenous ligands may lead to direct interaction with pRB and via several mechanisms to inhibition of the transcription factor E2F ( ). As a consequence, progression from G 1 - to S-phase is blocked. Cell cycle arrest may also be induced by additional mechanisms, such as induction of p27 ( , ). (C) Reciprocal inhibitory effects between the nuclear factor kappa B (NF-κB) and the AhR pathway have been described. One consequence of inhibition of AhR signaling by NF-κB is attenuation of ligand-induced CYP1A1 expression. However, also cooperative effects of the AhR and NF-κB pathways are known ( ). (D) The ligand-activated AhR directly associates with estrogen or androgen receptors (ERα or AR) and modulates their function both positively and negatively. Recently, it was shown that the AhR promotes the proteolysis of ERα/AR through assembling a ubiquitin ligase complex, CUL4B(AhR) ( ).

Possible Homo sapiens genes, matched automatically to the figure's text: ARNT, AHR, CYP1B1, CYP1A2, CYP1A1, UGT1A
